# Fluoren-9-ol + NADP+ <=> Fluoren-9-one + NADPH + H+
KEGG reaction R05350

Equation
Fluoren-9-ol + NADP+ <=> Fluoren-9-one + NADPH + H+

Compounds
  NADPH (C00005, C21H30N7O17P3)
  NADP+ (C00006, C21H29N7O17P3)
  H+ (C00080, H)
  Fluoren-9-ol (C06711, C13H10O)
  Fluoren-9-one (C06712, C13H8O)

Substrate-product pairs
  NADPH / NADP+ (RC00001)
  Fluoren-9-ol / Fluoren-9-one (RC00273)

Pathways
  Polycyclic aromatic hydrocarbon degradation (map00624)
  Metabolic pathways (map01100)
  Microbial metabolism in diverse environments (map01120)

Enzymes
  fluoren-9-ol dehydrogenase (EC 1.1.1.256)

Comment
  NADH (see R05349)

Cross-references
  RHEA: 12215
